17-dehydropreakuammicine hydrolase (decarboxylating)
KEGG reaction R13330

[Equation]
17-Dehydropreakuammicine + H2O <=> Norfluorocurarine + Methanol + CO2

[Compounds]
H2O (C00001, H2O)
CO2 (C00011, CO2)
Methanol (C00132, CH4O)
17-Dehydropreakuammicine (C22922, C21H22N2O3)
Norfluorocurarine (C22923, C19H20N2O)

[Pathways]
Indole alkaloid biosynthesis (map00901)
Metabolic pathways (map01100)
Biosynthesis of secondary metabolites (map01110)

[Modules]
Strychnine biosynthesis, geissoschizine => strychnine (M00980)

[Enzymes]
dehydropreakuammicine esterase (EC 3.1.1.123)

[Orthologs]
dehydropreakuammicine esterase (NS, K27781)

[Comment]
norfluorocurarine synthase

[References]
Hong B et al. Biosynthesis of strychnine. Nature 607:617-622 (2022) PMID:35794473
